Organism: Homo sapiens
Source: UniProt tissue, tissue

Members (3):
1. INPPL1, PYDC5, RASL11B

Category: Primary macrophages